Relations of Homo sapiens ZNG1C in Comparative Toxicogenomics Database, through Pathway Commons
Gene-to-gene relations here were derived automatically, often by joining two papers through a shared chemical. They need not mean that one gene acts on the other.

ZNG1C is affected by CGP 52608 [PMID 28238834]; N(alpha)-methyl-L-tryptophan [PMID 31054353]; Resveratrol [PMID 23557933]; acrolein [PMID 32699268]; aflatoxin B1 [PMID 27153756]; alpha-pinene [PMID 32699268]; benzo[a]pyrene [PMID 27901495]; bis(2-ethylhexyl) phthalate [PMID 28412506]; cadmium atom [PMID 35301059]; doxorubicin [PMID 29803840]; ozone [PMID 32699268]; testosterone [PMID 33359661]; volatile organic compound [PMID 32699268].
ZNG1C is in a complex with RORA.